Pagr1a (MGI:MGI:1914528)
GO-CAM causal activity model. Organism: Mus musculus.

Annotated activities:
- Pagr1a acts causally upstream of or within chorion development [mutant phenotype: PMID 24633704]
- Pagr1a has protein binding; input Kdm6a [physical interaction: PMID 22949634]
Other statements:
- Pagr1a (located in nucleus) [sequence orthology: PMID 17500065]
- Pagr1a (part of histone methyltransferase complex) [sequence orthology: PMID 17500065]